L-fucose degradation in Escherichia coli O45:K1 (strain S88 / ExPEC)

Class: Carbohydrate degradation

Sub-pathway: L-lactaldehyde and glycerone phosphate from L-fucose
Step 1 of 3: L-fucose isomerase, gene fucI (ECS88_3071), UniProt B7MLC3, EC 5.3.1.25
  L-fucose = L-fuculose [RHEA:17233]
  Cofactors: Mn(2+)
  Location: Cytoplasm
  Function: Converts the aldose L-fucose into the corresponding ketose L-fuculose.
  Evidence for the pathway: by sequence model
